Pathway figure: Functional genomics in plant abiotic stress responses and tolerance: From gene discovery to complex regulatory networks and their application in breeding
Paper: Functional genomics in plant abiotic stress responses and tolerance: From gene discovery to complex regulatory networks and their application in breeding. Kazuo SHINOZAKI, et al. Proc Jpn Acad Ser B Phys Biol Sci. 2022 Oct 11;98(8):470-492. PMC9614206, F4

Caption: Cellular phosphorylation signaling in ABA-dependent and ABA-independent responses in drought stress. SnRK2 protein kinases are major protein kinases involved in drought stress responses. Subclass III SnRK2s function in the ABA-dependent pathway downstream of PYR/PYL/RCAR ABA receptors and the protein phosphatase PP2C. Upstream of SnRK2, Raf-like kinases function as activators of SnRK2 in drought stress conditions. Activated SnRK2s phosphorylate and activate AREB/ABF transcription factors to upregulate stress-inducible genes. In contrast, subclass I SnRK2 functions in the ABA-independent pathway to regulate downstream VCS, which regulates mRNA degradation. This process functions in the recycling of ribonucleotides for the induction of stress genes. Names and functions of genes for transcription factors (TFs) and signaling factors (SFs) are summarized in Table .
